Disruption, Neural crest cell migration
Key event 1681, AOP-Wiki

Level of organisation: Cellular

Part of:
- TBX1 inhibition leading to congenital cardiac conotruncal anomalies (AOP 304, as key event)